Sco-GEM: D-sorbitol degradation I
Organism: Streptomyces coelicolor A3(2)
1 reaction.
The model file names no subsystems; reactions are grouped by the subsystem or pathway that their identifiers have in BiGG, VMH, KEGG or MetaCyc, so a group may be only a fragment of its pathway.

1. fructose isomerase (spontaneous)
   D-Fructose -> beta-D-fructofuranose  (cytoplasm)
   MetaNetX MNXR140425